3beta-hydroxy-5alpha-androstane-7,17-dione + NADPH + H(+) = 3beta,7beta-dihydroxy-5alpha-androstan-17-one + NADP(+)
Rhea reaction RHEA:69456

Left side:
- 3beta-hydroxy-5alpha-androstane-7,17-dione [3β-hydroxy-5α-androstane-7,17-dione]: CHEBI:79834; formula C19H28O3, charge 0; SMILES C[C@]12CC[C@H](O)C[C@@H]1CC(=O)[C@@H]1[C@@H]2CC[C@]2(C)C(=O)CC[C@@H]12
- NADPH [NADPH(4−)]: CHEBI:57783; formula C21H26N7O17P3, charge -4; SMILES NC(=O)C1=CN([C@@H]2O[C@H](COP(=O)([O-])OP(=O)([O-])OC[C@H]3O[C@@H](n4cnc5c(N)ncnc54)[C@H](OP(=O)([O-])[O-])[C@@H]3O)[C@@H](O)[C@H]2O)C=CC1
- H(+) [hydron]: CHEBI:15378; formula H, charge 1; SMILES [H+]
Right side:
- 3beta,7beta-dihydroxy-5alpha-androstan-17-one [7β-hydroxyepiandrosterone]: CHEBI:183809; formula C19H30O3, charge 0; SMILES C[C@]12CC[C@H](O)C[C@@H]1C[C@H](O)[C@@H]1[C@@H]2CC[C@]2(C)C(=O)CC[C@@H]12
- NADP(+) [NADP(3−)]: CHEBI:58349; formula C21H25N7O17P3, charge -3; SMILES NC(=O)c1ccc[n+]([C@@H]2O[C@H](COP(=O)([O-])OP(=O)([O-])OC[C@H]3O[C@@H](n4cnc5c(N)ncnc54)[C@H](OP(=O)([O-])[O-])[C@@H]3O)[C@@H](O)[C@H]2O)c1
Reaction SMILES (left to right): [H][C@@]12CC(=O)[C@@]3([H])[C@]4([H])CCC(=O)[C@@]4(C)CC[C@]3([H])[C@@]1(C)CC[C@H](O)C2.NC(=O)C1=CN([C@@H]2O[C@H](COP(=O)([O-])OP(=O)([O-])OC[C@H]3O[C@@H](N4C=NC5=C4N=CN=C5N)[C@H](OP(=O)([O-])[O-])[C@@H]3O)[C@@H](O)[C@H]2O)C=CC1.[H+]>>[H][C@]12C[C@@H](O)CC[C@]1(C)[C@@]1([H])CC[C@]3(C)C(=O)CC[C@@]3([H])[C@]1([H])[C@@H](O)C2.NC(=O)C1=CC=C[N+]([C@@H]2O[C@H](COP(=O)([O-])OP(=O)([O-])OC[C@H]3O[C@@H](N4C=NC5=C4N=CN=C5N)[C@H](OP(=O)([O-])[O-])[C@@H]3O)[C@@H](O)[C@H]2O)=C1
Status: approved, chemically balanced.
Gene Ontology function: GO:0047022 7-beta-hydroxysteroid dehydrogenase (NADP+) activity
Specific form of: a 7beta-hydroxysteroid + NADP(+) = a 7-oxosteroid + NADPH + H(+) (RHEA:20233)

Enzymes curated in Swiss-Prot (9 proteins, 9 organisms):
- Homo sapiens (Human): HSD11B1, 11-beta-hydroxysteroid dehydrogenase 1 (P28845; physiological direction left-to-right; experimental; PMID:17593962)
- Bos taurus (Bovine): 11-beta-hydroxysteroid dehydrogenase 1 (Q8HZJ8; physiological direction left-to-right; by similarity)
- Cavia porcellus (Guinea pig): HSD11B1, 11-beta-hydroxysteroid dehydrogenase 1 (Q6QLL4; physiological direction left-to-right; by similarity)
- Mesocricetus auratus (Golden hamster): HSD11B1, 11-beta-hydroxysteroid dehydrogenase 1 (Q6R0J2; physiological direction left-to-right; by similarity)
- Mus musculus (Mouse): Hsd11b1, 11-beta-hydroxysteroid dehydrogenase 1 (P50172; physiological direction left-to-right; by similarity)
- Oryctolagus cuniculus (Rabbit): HSD11B1, 11-beta-hydroxysteroid dehydrogenase 1 (Q7M3I4; physiological direction left-to-right; by similarity)
- Ovis aries (Sheep): HSD11B1, 11-beta-hydroxysteroid dehydrogenase 1 (P51975; physiological direction left-to-right; by similarity)
- Rattus norvegicus (Rat): Hsd11b1, 11-beta-hydroxysteroid dehydrogenase 1 (P16232; physiological direction left-to-right; by similarity)
- Saimiri sciureus (Common squirrel monkey): HSD11B1, 11-beta-hydroxysteroid dehydrogenase 1 (Q29608; physiological direction left-to-right; by similarity)

Literature: PMID:17593962
